MNXR108668: naphthalene-1,2-diol:oxygen oxidoreductase

Reaction: H(+) + 2-hydroxychromene-2-carboxylate = O2 + naphthalene-1,2-diol
Mass and charge balanced.
Compounds:
- H(+) (MNXM1; mnx:PROTON), H, charge 1, SMILES [H+]
- 2-hydroxychromene-2-carboxylate (MNXM2181; chebi:59350), C10H7O4, charge -1, SMILES O=C([O-])C1(O)C=CC2=C(C=CC=C2)O1
- O2 (MNXM735438; chebi:15379), O2, charge 0, SMILES O=O
- naphthalene-1,2-diol (MNXM842; chebi:17435), C10H8O2, charge 0, SMILES OC1=C(O)C2=CC=CC=C2C=C1
EC numbers: 1.13.11.-; 1.13.11.56 (1,2-dihydroxynaphthalene dioxygenase)

The same reaction in each source database:
- KEGG R04117 (naphthalene-1,2-diol:oxygen oxidoreductase): Naphthalene-1,2-diol + Oxygen <=> 2-Hydroxychromene-2-carboxylate
- MetaCyc RXN-8612: naphthalene-1,2-diol + dioxygen => H+ + 2-hydroxychromene-2-carboxylate
- Rhea 27310: naphthalene-1,2-diol + O2 = 2-hydroxychromene-2-carboxylate + H(+)
- SABIO-RK 3841: O2 + Naphthalene-1,2-diol = 2-Hydroxychromene-2-carboxylate
- ModelSEED rxn02878 (naphthalene-1,2-diol:oxygen oxidoreductase; 1,2-DHN dioxygenase; 1,2-dihydroxynaphthalene dioxygenase; 1,2-dihydroxynaphthalene oxygenase; 1,2-dihydroxynaphthalene:oxygen oxidoreductase; DHNDO; R04117): O2 + 1,2-Naphthalenediol = H+ + 2-Hydroxychromene-2-carboxylate
- ModelSEED rxn33146 (1,2-DHN dioxygenase; 1,2-dihydroxynaphthalene dioxygenase; 1,2-dihydroxynaphthalene oxygenase; 1,2-dihydroxynaphthalene:oxygen oxidoreductase; DHNDO; naphthalene-1,2-diol:oxygen oxidoreductase; rxn797_v): O2 + 1,2-Naphthalenediol = H+ + 2-Hydroxychromene-2-carboxylate
- ModelSEED rxn33147 (1,2-DHN dioxygenase; 1,2-dihydroxynaphthalene dioxygenase; 1,2-dihydroxynaphthalene oxygenase; 1,2-dihydroxynaphthalene:oxygen oxidoreductase; DHNDO; naphthalene-1,2-diol:oxygen oxidoreductase; rxn797_x): O2 + 1,2-Naphthalenediol = H+ + 2-Hydroxychromene-2-carboxylate
